An enzyme

Reaction
- acetyl-CoA + (13S,14R)-1,13-dihydroxy-cis-N-methylcanadine = (13S,14R)-13-O-acetyl-1-hydroxy-cis-N-methylcanadine + CoA

Reactions in KEGG
- (13S,14R)-1,13-Dihydroxy-cis-N-methylcanadine + Acetyl-CoA <=> (13S,14R)-13-O-Acetyl-1-hydroxy-cis-N-methylcanadine + CoA (R11689)

Substrates
- acetyl-CoA; (13S,14R)-1,13-dihydroxy-cis-N-methylcanadine

Products
- (13S,14R)-13-O-acetyl-1-hydroxy-cis-N-methylcanadine; CoA

Pathways
- Isoquinoline alkaloid biosynthesis (map00950)
- Metabolic pathways (map01100)
- Biosynthesis of secondary metabolites (map01110)

This enzyme is (13S,14R)-1,13-dihydroxy-N-methylcanadine 13-O-acetyltransferase.
EC 2.3.1.285
Class: Transferases > Acyltransferases > Transferring groups other than aminoacyl groups
Systematic name: acetyl-CoA:(13S,14R)-1,13-dihydroxy-cis-N-methylcanadine O-acetyltransferase
Also called: AT1 (gene name)

Comment
- The enzyme, characterized from the plant Papaver somniferum (opium poppy), participates in the biosynthesis of the isoquinoline alkaloid noscapine.

Orthologs
- (13S,14R)-1,13-dihydroxy-N-methylcandine 13-O-acetyltransferase (AT1, K22095)

History
- EC 2.3.1.285 created 2019

References
- Dang TT et al. Acetylation serves as a protective group in noscapine biosynthesis in opium poppy. Nat Chem Biol 11:104-6 (2015) PMID:25485687
- Li Y et al. Complete biosynthesis of noscapine and halogenated alkaloids in yeast. Proc Natl Acad Sci U S A 115:E3922-E3931 (2018) PMID:29610307
